malonaldehyde + NAD(+) + H2O = 3-oxopropanoate + NADH + 2 H(+)
Rhea reaction RHEA:67252

Left side:
- malonaldehyde: CHEBI:566274; formula C3H4O2, charge 0; SMILES O=CCC=O
- NAD(+) [NAD(1−)]: CHEBI:57540; formula C21H26N7O14P2, charge -1; SMILES NC(=O)c1ccc[n+]([C@@H]2O[C@H](COP(=O)([O-])OP(=O)([O-])OC[C@H]3O[C@@H](n4cnc5c(N)ncnc54)[C@H](O)[C@@H]3O)[C@@H](O)[C@H]2O)c1
- H2O [water]: CHEBI:15377; formula H2O, charge 0; SMILES O
Right side:
- 3-oxopropanoate: CHEBI:33190; formula C3H3O3, charge -1; SMILES O=CCC(=O)[O-]
- NADH [NADH(2−)]: CHEBI:57945; formula C21H27N7O14P2, charge -2; SMILES NC(=O)C1=CN([C@@H]2O[C@H](COP(=O)([O-])OP(=O)([O-])OC[C@H]3O[C@@H](n4cnc5c(N)ncnc54)[C@H](O)[C@@H]3O)[C@@H](O)[C@H]2O)C=CC1
- 2 x H(+) [hydron]: CHEBI:15378; formula H, charge 1; SMILES [H+]
Reaction SMILES (left to right): [H]C(=O)CC([H])=O.NC(=O)C1=CC=C[N+]([C@@H]2O[C@H](COP(=O)([O-])OP(=O)([O-])OC[C@H]3O[C@@H](N4C=NC5=C4N=CN=C5N)[C@H](O)[C@@H]3O)[C@@H](O)[C@H]2O)=C1.[H]O[H]>>[H]C(=O)CC(=O)[O-].NC(=O)C1=CN([C@@H]2O[C@H](COP(=O)([O-])OP(=O)([O-])OC[C@H]3O[C@@H](N4C=NC5=C4N=CN=C5N)[C@H](O)[C@@H]3O)[C@@H](O)[C@H]2O)C=CC1.[H+].[H+]
Status: approved, chemically balanced.
Gene Ontology function: GO:0004029 aldehyde dehydrogenase (NAD+) activity
Specific form of: an aldehyde + NAD(+) + H2O = a carboxylate + NADH + 2 H(+) (RHEA:16185)

Enzymes curated in Swiss-Prot (28 proteins, 13 organisms):
- Homo sapiens (Human): ALDH1A1, Aldehyde dehydrogenase 1A1 (P00352; physiological direction left-to-right; experimental; PMID:12941160, PMID:19296407, PMID:22339434); ALDH2, Aldehyde dehydrogenase, mitochondrial (P05091; physiological direction left-to-right; experimental; PMID:22339434); ALDH1B1, Aldehyde dehydrogenase family 1 member B1, mitochondrial (P30837; physiological direction left-to-right; experimental; PMID:20616185); ALDH7A1, Alpha-aminoadipic semialdehyde dehydrogenase (P49419; physiological direction left-to-right; experimental; PMID:40233740)
- Oryctolagus cuniculus (Rabbit): ALDH1A1, Aldehyde dehydrogenase 1A1 (Q8MI17; physiological direction left-to-right; experimental; PMID:12941160)
- Bos taurus (Bovine): ALDH2, Aldehyde dehydrogenase, mitochondrial (P20000; physiological direction left-to-right; by similarity); ALDH1A1, Aldehyde dehydrogenase 1A1 (P48644; physiological direction left-to-right; by similarity); ALDH1B1, Aldehyde dehydrogenase family 1 member B1, mitochondrial (P52476; physiological direction left-to-right; by similarity); ALDH7A1, Alpha-aminoadipic semialdehyde dehydrogenase (Q2KJC9; physiological direction left-to-right; by similarity)
- Danio rerio (Zebrafish) (Brachydanio rerio): aldh7a1, Alpha-aminoadipic semialdehyde dehydrogenase (A0A8M1PLI9; physiological direction left-to-right; by similarity)
- Equus caballus (Horse): ALDH2, Aldehyde dehydrogenase, mitochondrial (P12762; physiological direction left-to-right; by similarity); ALDH1A1, Aldehyde dehydrogenase 1A1 (P15437; physiological direction left-to-right; by similarity)
- Gallus gallus (Chicken): ALDH1A1, Aldehyde dehydrogenase 1A1 (P27463; physiological direction left-to-right; by similarity)
- Macaca fascicularis (Crab-eating macaque) (Cynomolgus monkey): ALDH1A1, Aldehyde dehydrogenase 1A1 (Q8HYE4; physiological direction left-to-right; by similarity)
- Mesocricetus auratus (Golden hamster): ALDH2, Aldehyde dehydrogenase, mitochondrial (P81178; physiological direction left-to-right; by similarity); ALDH1A1, Aldehyde dehydrogenase 1A1 (P86886; physiological direction left-to-right; by similarity)
- Mus musculus (Mouse): Aldh1a1, Aldehyde dehydrogenase 1A1 (P24549; physiological direction left-to-right; by similarity); Aldh2, Aldehyde dehydrogenase, mitochondrial (P47738; physiological direction left-to-right; by similarity); Aldh1b1, Aldehyde dehydrogenase family 1 member B1, mitochondrial (Q9CZS1; physiological direction left-to-right; by similarity); Aldh7a1, Alpha-aminoadipic semialdehyde dehydrogenase (Q9DBF1; physiological direction left-to-right; by similarity)
- Ovis aries (Sheep): ALDH1A1, Aldehyde dehydrogenase 1A1 (P51977; physiological direction left-to-right; by similarity)
- Pongo abelii (Sumatran orangutan) (Pongo pygmaeus abelii): ALDH1B1, Aldehyde dehydrogenase family 1 member B1, mitochondrial (Q5R6B5; physiological direction left-to-right; by similarity); ALDH2, Aldehyde dehydrogenase, mitochondrial (Q5RF00; physiological direction left-to-right; by similarity)
- Rattus norvegicus (Rat): Aldh2, Aldehyde dehydrogenase, mitochondrial (P11884; physiological direction left-to-right; by similarity); Aldh1a1, Aldehyde dehydrogenase 1A1 (P51647; physiological direction left-to-right; by similarity); Aldh7a1, Alpha-aminoadipic semialdehyde dehydrogenase (Q64057; physiological direction left-to-right; by similarity); Aldh1b1, Aldehyde dehydrogenase family 1 member B1, mitochondrial (Q66HF8; physiological direction left-to-right; by similarity)
- Sus scrofa (Pig): ALDH2, Aldehyde dehydrogenase, mitochondrial (Q2XQV4; physiological direction left-to-right; by similarity)

Literature: PMID:12941160, PMID:19296407
